MNXR193501: reaction in the MetaNetX namespace

Reaction: UDP + alpha-D-Glc-(1->6)-alpha-D-Glc-(1->4)-alpha-D-Gal-(1->3)-alpha-D-GlcNAc-PP-undecaprenol + H(+) = alpha-D-Glc-(1->4)-alpha-D-Gal-(1->3)-alpha-D-GlcNAc-diphospho-ditrans,octacis-undecaprenol + UDP-alpha-D-glucose
Mass and charge balanced.
Compounds:
- UDP (MNXM1102128; chebi:58223), C9H11N2O12P2, charge -3, SMILES O=C1C=CN([C@@H]2O[C@H](COP(=O)([O-])OP(=O)([O-])[O-])[C@@H](O)[C@H]2O)C(=O)N1
- alpha-D-Glc-(1->6)-alpha-D-Glc-(1->4)-alpha-D-Gal-(1->3)-alpha-D-GlcNAc-PP-undecaprenol (MNXM1132538; metacycM:CPD-23799), C81H133NO27P2, charge -2, SMILES CC(=O)N[C@H]1[C@@H](OP(=O)([O-])OP(=O)([O-])OC/C=C(/C)CC/C=C(/C)CC/C=C(/C)CC/C=C(/C)CC/C=C(/C)CC/C=C(/C)CC/C=C(/C)CC/C=C(/C)CC/C=C(/C)CC/C=C(/C)CCC=C(C)C)O[C@H](CO)[C@@H](O)[C@@H]1O[C@H]1O[C@H](CO)[C@H](O[C@H]2O[C@H](CO[C@H]3O[C@H](CO)[C@@H](O)[C@H](O)[C@H]3O)[C@@H](O)[C@H](O)[C@H]2O)[C@H](O)[C@H]1O
- H(+) (MNXM1; mnx:PROTON), H, charge 1, SMILES [H+]
- alpha-D-Glc-(1->4)-alpha-D-Gal-(1->3)-alpha-D-GlcNAc-diphospho-ditrans,octacis-undecaprenol (MNXM1132520; metacycM:CPD-23779), C75H123NO22P2, charge -2, SMILES CC(=O)N[C@H]1[C@@H](OP(=O)([O-])OP(=O)([O-])OC/C=C(/C)CC/C=C(/C)CC/C=C(/C)CC/C=C(/C)CC/C=C(/C)CC/C=C(/C)CC/C=C(/C)CC/C=C(/C)CC/C=C(\C)CC/C=C(\C)CCC=C(C)C)O[C@H](CO)[C@@H](O)[C@@H]1O[C@H]1O[C@H](CO)[C@H](O[C@H]2O[C@H](CO)[C@@H](O)[C@H](O)[C@H]2O)[C@H](O)[C@H]1O
- UDP-alpha-D-glucose (MNXM1364019; chebi:58885), C15H22N2O17P2, charge -2, SMILES O=C1C=CN([C@@H]2O[C@H](COP(=O)([O-])OP(=O)([O-])O[C@H]3O[C@H](CO)[C@@H](O)[C@H](O)[C@H]3O)[C@@H](O)[C@H]2O)C(=O)N1
EC numbers: 2.4.1

The same reaction in each source database:
- MetaCyc RXN-21891: UDP-alpha-D-glucose + alpha-D-Glc-(1->4)-alpha-D-Gal-(1->3)-alpha-D-GlcNAc-diphospho-ditrans,octacis-undecaprenol => UDP + alpha-D-Glc-(1->6)-alpha-D-Glc-(1->4)-alpha-D-Gal-(1->3)-alpha-D-GlcNAc-PP-undecaprenol + H+
